MNXR177088: RXN-8134.c

Reaction: alpha-D-glucose + an N-(sulfonatooxy)alkanimidothioic acid = an aliphatic glucosinolate + H2O
Not balanced or not checked.
Compounds:
- alpha-D-glucose (MNXM1105027; chebi:17925), C6H12O6, charge 0, SMILES OC[C@H]1O[C@H](O)[C@H](O)[C@@H](O)[C@@H]1O
- an N-(sulfonatooxy)alkanimidothioic acid (MNXM96234; metacycM:THIOHYDROXIMATE-O-SULFATES), CHNO4S2*, charge -1, SMILES [*]/C(S)=N/OS(=O)(=O)[O-]
- an aliphatic glucosinolate (MNXM727157; metacycM:Aliphatic-glucosinolates), C7H11NO9S2*, charge -1, SMILES [*]/C(=N/OS(=O)(=O)[O-])S[C@@H]1O[C@H](CO)[C@@H](O)[C@H](O)[C@H]1O
- H2O (WATER; mnx:WATER), H2O, charge 0, SMILES [H]O[H]
EC numbers: 3.2.1.147 (thioglucosidase)

The same reaction in each source database:
- ModelSEED rxn24643 (RXN-8134.c): H2O + Glucosinolates = alpha-D-Glucose + THIOHYDROXIMATE-O-SULFATES
- ModelSEED rxn28392 (RXN-8134.r): H2O + Glucosinolates = alpha-D-Glucose + THIOHYDROXIMATE-O-SULFATES
